Candidate Homo sapiens genes, from OCR of the figure and alias matching: SLC10A1, NPC1, CTNNBL1, IFIH1, IFNA1, RNPC3

Caption: HDV life cycle, spreading pathways and drug targets. HDV virions first attach to heparan sulfate proteoglycans (HSPGs) and then to the viral receptor NTCP to enter host cells. After membrane fusion, the ribonucleoprotein (RNP) is released and further transported to the nucleus to initiate RNA replication. The incoming genome (G) serves as the template for the first rolling circle amplification. The resulting antigenome (AG) multimers are cleaved in cis by the intrinsic ribozyme and ligated into circular monomers. After a second rolling cycle using the AG as the template, HDV G multimers are synthesised and further cleaved to produce monomers. The HDV AG might be edited by ADAR1, yielding an extended HDAg ORF that produces L-HDAg, some of that is further prenylated. S-HDAg and L-HDAg (intact and prenylated) are transported into the nucleus to regulate virus replication or bind to the HDV RNA to form RNP. The G-containing RNP can be exported to the cytoplasm and encapsulated into HBV envelope through the interaction between L-HDAg and S-HBsAg. HDV virions are released through the ER-Golgi secretory pathway. besides the HBV envelope-dependent de novo infection, HDV can also spread through division of infected cells in an HBV-independent manner (below). Bulevirtide (BLV) blocks de novo infection by efficient binding of the viral receptor NTCP. Lonafarnib (LNF) prevents the prenylation of L-HDAg by inhibiting the farnesyl transferase and consequently impairs HDV assembly and secretion. The target(s) of nucleic acid polymer (NAP) is unclear. It may inhibit assembly/release of HDV virions and/or HDV ribonucleoprotein assembly via direct interaction with the HDAg. IFNs, including MDA5-mediated HDV-induced IFNs and therapeutic IFNα and IFNλ, induce IFN stimulated genes (ISGs) which profoundly suppress HDV amplification during cell division. HBV, hepatitis B virus; HDV, hepatitis D virus; IFN, interferon; L-HDAg, large hepatitis D antigen; NTCP, sodium taurocholate cotransporting polypeptide; S-HBsAg, small hepatitis B surface antigen.
Paper: Hepatitis D virus in 2021: virology, immunology and new treatment approaches for a difficult-to-treat disease. Stephan Urban, et al. Gut. 2021 Sep;70(9):1782-1794. PMC8355886, F2
Pathway figure: Hepatitis D virus in 2021: virology, immunology and new treatment approaches for a difficult-to-treat disease
